EC 6.1.1.6, lysine---tRNA ligase (SABIO-RK enzyme)
Other names: L-lysine:tRNALys ligase (AMP-forming); lysyl-tRNA synthetase; lysyl-transfer ribonucleate synthetase; lysyl-transfer RNA synthetase; L-lysine-transfer RNA ligase; lysine-tRNA synthetase; lysine translase
Class: Ligases > Forming carbon-oxygen bonds > Ligases forming aminoacyl-tRNA and related compounds

Reactions measured:
- ATP + L-Lysine + tRNA(Lys) <-> Diphosphate + AMP + L-Lysyl-tRNA(Lys)
- ATP + L-Lysine + Acc-tRNA(Lys) <-> Diphosphate + AMP + L-Lysyl-tRNA(Lys)
- tRNA(Lys) + LysRS <-> Enzyme-ligand complex
- Acc-tRNA(Lys) + LysRS <-> Enzyme-ligand complex
- LysRS + Ant-tRNA(Lys) <-> Enzyme-ligand complex